RHEA:17889: ethanolamine-phosphate phospho-lyase

Enzyme classification: EC 4.2.3.2, ethanolamine-phosphate phospho-lyase
Equation: phosphoethanolamine + H2O = acetaldehyde + NH4(+) + phosphate
Left side:
- phosphoethanolamine [O-phosphonatoethanaminium(1−)]: CHEBI:58190; formula C2H7NO4P, charge -1; SMILES [NH3+]CCOP(=O)([O-])[O-]
- H2O [water]: CHEBI:15377; formula H2O, charge 0; SMILES O
Right side:
- acetaldehyde: CHEBI:15343; formula C2H4O, charge 0; SMILES CC=O
- NH4(+) [ammonium]: CHEBI:28938; formula H4N, charge 1; SMILES [NH4+]
- phosphate [hydrogenphosphate]: CHEBI:43474; formula HO4P, charge -2; SMILES O=P([O-])([O-])O
Reaction SMILES (left to right): [NH3+]CCOP(=O)([O-])[O-].[H]O[H]>>[H]C(C)=O.[H][N+]([H])([H])[H].O=P([O-])([O-])O
Status: approved, chemically balanced.
Gene Ontology function: GO:0050459 ethanolamine-phosphate phospho-lyase activity
Cross-references: Reactome R-HSA-5696415.3; MetaCyc ETHANOLAMINE-PHOSPHATE-PHOSPHO-LYASE-RXN; KEGG R00748

Enzymes curated in Swiss-Prot (5 proteins, 5 organisms):
- Homo sapiens (Human): ETNPPL, Ethanolamine-phosphate phospho-lyase (Q8TBG4; experimental; PMID:22241472)
- Bos taurus (Bovine): ETNPPL, Ethanolamine-phosphate phospho-lyase (Q5E9S4)
- Danio rerio (Zebrafish) (Brachydanio rerio): etnppl, Ethanolamine-phosphate phospho-lyase (Q7SY54)
- Mus musculus (Mouse): Etnppl, Ethanolamine-phosphate phospho-lyase (Q8BWU8)
- Xenopus laevis (African clawed frog): etnppl, Ethanolamine-phosphate phospho-lyase (Q6DEB1)

Literature: PMID:4357716, PMID:22241472, PMID:5498429
